Organism: Rattus norvegicus

Receptors in cell-cell communication lists:
Epha1: listed by ConnectomeDB2025; inferred from the human pair; PMID 11519828, 17634955, 19118217, 22568954
Epha10: listed by ConnectomeDB2025; inferred from the human pair; PMID 15777695
Epha2: listed by ConnectomeDB2025; inferred from the human pair; PMID 11146556, 14692877, 15777695, 22568954, 32170114
Epha3 (Ephrin type-A receptor 3): listed by ConnectomeDB2025; inferred from the human pair; PMID 22568954
Epha4: listed by ConnectomeDB2025; PMID 10366629, 12775584, 22568954
Epha5 (Ephrin type-A receptor 5): listed by ConnectomeDB2025; inferred from the human pair; PMID 22568954, 8755474
Epha6 (Ephrin type-A receptor 6): listed by ConnectomeDB2025; inferred from the human pair; PMID 22568954, 8755474
Epha7 (Ephrin type-A receptor 7): listed by ConnectomeDB2025; inferred from the human pair; PMID 22568954
Epha8 (Ephrin type-A receptor 8 (Fragment)): listed by ConnectomeDB2025; inferred from the human pair; PMID 10515610, 22568954
Ephb2: listed by ConnectomeDB2025; inferred from the human pair; PMID 22568954

Ligand: Efna1
Protein name: Ephrin-A1